Organism: Escherichia coli (strain UTI89 / UPEC)

Member: Bifunctional protein FolD, gene folD (UTI89_C0559), UniProt Q1RF04, EC 1.5.1.5, 3.5.4.9
  (6R)-5,10-methylene-5,6,7,8-tetrahydrofolate + NADP(+) = (6R)-5,10-methenyltetrahydrofolate + NADPH [RHEA:22812]
  (6R)-5,10-methenyltetrahydrofolate + H2O = (6R)-10-formyltetrahydrofolate + H(+) [RHEA:23700]
  Function: Catalyzes the oxidation of 5,10-methylenetetrahydrofolate to 5,10-methenyltetrahydrofolate and then the hydrolysis of 5,10-methenyltetrahydrofolate to 10-formyltetrahydrofolate.
  Evidence for the pathway: by sequence model
Member: Serine hydroxymethyltransferase, gene glyA (UTI89_C2870), UniProt Q1R8I4, EC 2.1.2.1
  (6R)-5,10-methylene-5,6,7,8-tetrahydrofolate + glycine + H2O = (6S)-5,6,7,8-tetrahydrofolate + L-serine [RHEA:15481]
  Cofactors: pyridoxal 5'-phosphate
  Location: Cytoplasm
  Function: Catalyzes the reversible interconversion of serine and glycine with tetrahydrofolate (THF) serving as the one-carbon carrier. This reaction serves as the major source of one-carbon groups required for the biosynthesis of purines, thymidylate, methionine, and other important biomolecules. Also exhibits THF-independent aldolase activity toward beta-hydroxyamino acids, producing glycine and aldehydes, via a retro-aldol mechanism.
  Evidence for the pathway: by sequence model

Pathway: tetrahydrofolate interconversion (one-carbon metabolism) in Escherichia coli (strain UTI89 / UPEC).
